Benzoxazines
Homo sapiens, Comparative Toxicogenomics Database, MeSH D048588

Interactions in context:
- Benzoxazines analog binds to and results in decreased activity of PGR protein (PMID 15978807)
- Benzoxazines analog binds to and results in increased activity of PGR protein (PMID 15978807)
